Organism: Bos taurus
Type: enzyme
General function: Involved in cobalamin binding
Specific function: Primary vitamin B12-binding and transport protein. Delivers cobalamin to cells.

Associated metabolites
Cobalt; Cobalamin

Protein: Transcobalamin-2 (gene TCN2, UniProt Q9XSC9, BMDBP01982)